AraC - Enterobacterales
Enterobacterales, RegPrecise 3

Biological process: Arabinose utilization
Effector: Arabinose
Regulator family: AraC
Regulator type: Transcription factor
Regulation mode: activator (repressor)
Genomes: Salmonella typhimurium LT2 (6 genes); Yersinia pestis KIM (6 genes); Erwinia carotovora subsp. atroseptica SCRI1043 (6 genes); Klebsiella pneumoniae subsp. pneumoniae MGH 78578 (13 genes); Citrobacter koseri ATCC BAA-895 (11 genes); Serratia proteamaculans 568 (6 genes); Enterobacter sp. 638 (12 genes); Escherichia coli str. K-12 substr. MG1655 (11 genes); Erwinia amylovora ATCC 49946 (6 genes)
Most common sites: TGTGGACTTTTCTGCCG-(4)-TATAGACACTTTTGTTA, TAACAAAAGTGTCTATA-(4)-CGGCAGAAAAGTCCACA, TCAGGCAGGATCCGCTA-(4)-TATGGACAAAAATGCTA, TGTGGACATTCCAGCCA-(4)-TATAGACACTTCTGTTA, TAGCCATTTAATCCATA-(4)-TGCCGTTTCCAGCCTGA, TAACAGAAGTGTCTATA-(4)-TGGCTGGAATGTCCACA

Regulated gene orthologs, most conserved first:
- araC (Arabinose operon regulatory protein, AraC family): 9 of 9 genomes (STM0104, y2100, ECA2270, KPN_00063, CKO_03318, Spro_2248, Ent638_0611, b0064, EAM_1701)
- araB (Ribulokinase (EC 2.7.1.16)): 9 of 9 genomes (STM0103, y2095, ECA2274, KPN_00062, CKO_03319, Spro_2244, Ent638_0610, b0063, EAM_1697)
- araA (L-arabinose isomerase (EC 5.3.1.4)): 9 of 9 genomes (STM0102, y2094, ECA2275, KPN_00061, CKO_03320, Spro_2243, Ent638_0609, b0062, EAM_1696)
- araF (L-arabinose-binding periplasmic protein precursor AraF (TC 3.A.1.2.2)): 8 of 9 genomes (y2096, ECA2273, KPN_02396, CKO_01050, Spro_2245, Ent638_2476, b1901, EAM_1698)
- araG (L-arabinose transport ATP-binding protein AraG (TC 3.A.1.2.2)): 8 of 9 genomes (y2097, ECA2272, KPN_02395, CKO_01051, Spro_2246, Ent638_2475, b1900, EAM_1699)
- araH (L-arabinose transport system permease protein (TC 3.A.1.2.2)): 8 of 9 genomes (y2098, ECA2271, KPN_02394, CKO_01052, Spro_2247, Ent638_2474, b4460, EAM_1700)
- araD (L-ribulose-5-phosphate 4-epimerase (EC 5.1.3.4)): 5 of 9 genomes (STM0101, KPN_00060, CKO_03321, Ent638_0608, b0061)
- ytfQ (Galactose/arabinose ABC transport system, periplasmic binding protein YtfQ precursor): 4 of 9 genomes (KPN_04622, CKO_03603, Ent638_0412, b4227)
- ytfR (Galactose/arabinose ABC transport system, ATP-binding protein YtfR (EC 3.6.3.17)): 4 of 9 genomes (KPN_04623, CKO_03602, Ent638_0413, b4485)
- ytfT (Galactose/arabinose ABC transport system, permease protein YtfT): 4 of 9 genomes (KPN_04624, CKO_03601, Ent638_0414, b4230)
- yjfF (Galactose/arabinose ABC transport system, permease protein YjfF): 4 of 9 genomes (KPN_04625, CKO_03600, Ent638_0415, b4231)
- araE (Low-affinity L-arabinose transport system proton symport protein): 3 of 9 genomes (STM3016, KPN_03264, Ent638_3294)
- araJ (Protein AraJ precursor): 2 of 9 genomes (STM0394, KPN_01860)
